Organism: Helicobacter hepaticus (strain ATCC 51449 / 3B1)

Sub-pathway: L-leucine from 3-methyl-2-oxobutanoate
Step 1 of 4: 2-isopropylmalate synthase, gene leuA (HH_1137), UniProt Q7VH30, EC 2.3.3.13
  3-methyl-2-oxobutanoate + acetyl-CoA + H2O = (2S)-2-isopropylmalate + CoA + H(+) [RHEA:21524]
  Cofactors: Mg(2+)
  Location: Cytoplasm
  Function: Catalyzes the condensation of the acetyl group of acetyl-CoA with 3-methyl-2-oxobutanoate (2-ketoisovalerate) to form 3-carboxy-3-hydroxy-4-methylpentanoate (2-isopropylmalate).
  Evidence for the pathway: by sequence model
Step 2 of 4: 3-isopropylmalate dehydratase large subunit, gene leuC (HH_1136), UniProt Q7VH31, EC 4.2.1.33
  (2R,3S)-3-isopropylmalate = (2S)-2-isopropylmalate [RHEA:32287]
  Cofactors: [4Fe-4S] cluster
  Function: Catalyzes the isomerization between 2-isopropylmalate and 3-isopropylmalate, via the formation of 2-isopropylmaleate.
  Evidence for the pathway: by sequence model
Step 2 of 4: 3-isopropylmalate dehydratase small subunit, gene leuD (HH_1135), UniProt Q7VH32, EC 4.2.1.33
  (2R,3S)-3-isopropylmalate = (2S)-2-isopropylmalate [RHEA:32287]
  Evidence for the pathway: by sequence model
Step 3 of 4: 3-isopropylmalate dehydrogenase, gene leuB (HH_1134), UniProt Q7VH33, EC 1.1.1.85
  (2R,3S)-3-isopropylmalate + NAD(+) = 4-methyl-2-oxopentanoate + CO2 + NADH [RHEA:32271]
  Cofactors: Mg(2+), Mn(2+)
  Location: Cytoplasm
  Function: Catalyzes the oxidation of 3-carboxy-2-hydroxy-4-methylpentanoate (3-isopropylmalate) to 3-carboxy-4-methyl-2-oxopentanoate. The product decarboxylates to 4-methyl-2 oxopentanoate.
  Evidence for the pathway: by sequence model

Pathway: L-leucine biosynthesis (amino-acid biosynthesis) in Helicobacter hepaticus (strain ATCC 51449 / 3B1).
